Reaction: (E)-Glutaconate + Acetyl-dephospho-CoA <-> Acetate + Glutaconyl-dephospho-CoA (SABIO-RK)

Acidaminococcus fermentans: glutaconate CoA-transferase (EC 2.8.3.12), gctA (Q59111), gctB (Q59112), gctA (Q59111). Source: Glutaconate CoA-transferase from Acidaminococcus fermentans (PMID 6945182).
  (E)-Glutaconate + Acetyl-dephospho-CoA => Acetate + Glutaconyl-dephospho-CoA; pH 7, 25 °C; concentration(Acetyl-dephospho-CoA) 0 to 0.0001 M, Km(Acetyl-dephospho-CoA) 0.0011 M